# PRKG1 mutation
KEGG variant 5592v1, Homo sapiens
Type: Loss of function
Gene: PRKG1  protein kinase cGMP-dependent 1

Variations
* mutations; OmimVar: 176894

Networks
* Hormone/cytokine signaling (nt06325)

Diseases
* Familial thoracic aortic aneurysm and dissection (H00801)

References
* Guo DC et al. Recurrent gain-of-function mutation in PRKG1 causes thoracic aortic aneurysms and acute aortic dissections. Am J Hum Genet 93:398-404 (2013) PMID:23910461
